MNXR206454: reaction in the MetaNetX namespace

Reaction: CMP + 2 H(+) + Phosphatidylserine (dihexadec-9-enoyl, n-C16:1) = CDP-1,2-di-(9Z-hexadecenoyl)-sn-glycerol + L-serine
Mass and charge balanced.
Compounds:
- CMP (MNXM1103302; chebi:60377), C9H12N3O8P, charge -2, SMILES NC1=NC(=O)N([C@@H]2O[C@H](COP(=O)([O-])[O-])[C@@H](O)[C@H]2O)C=C1
- H(+) (MNXM1; mnx:PROTON), H, charge 1, SMILES [H+]
- Phosphatidylserine (dihexadec-9-enoyl, n-C16:1) (MNXM7660; biggM:ps161), C38H68NO10P, charge -2, SMILES CCCCCCC=CCCCCCCCC(=O)OCC(COP(=O)([O-])OCCNC(=O)[O-])OC(=O)CCCCCCCC=CCCCCCC
- CDP-1,2-di-(9Z-hexadecenoyl)-sn-glycerol (MNXM1371750; slm:000741671), C44H75N3O15P2, charge -2, SMILES CCCCCC/C=C\CCCCCCCC(=O)OC[C@H](COP(=O)([O-])OP(=O)([O-])OC[C@H]1O[C@@H](N2C=CC(N)=NC2=O)[C@H](O)[C@@H]1O)OC(=O)CCCCCCC/C=C\CCCCCC
- L-serine (MNXM737787; chebi:33384), C3H7NO3, charge 0, SMILES [NH3+][C@@H](CO)C(=O)[O-]

The same reaction in each source database:
- VMH PSSA161: CDP-1,2-dihexadec-9-enoylglycerol + L-serine => h + CMP + phosphatidylserine (dihexadec-9-enoyl, n-C16:1)
